Organism: Pseudomonas aeruginosa PAO1
Location: Unknown
General function: DNA catabolic process
Specific function: deoxyribonuclease activity

Protein: Extracelullar DNA degradation protein, EddB (eddB, PA3909)